microRNA: hsa-miR-431-5p
Species: Mus musculus
Database: miRTarBase
Content: experimentally tested microRNA to target interactions; genes are those of the organism named

Weak evidence from HITS-CLIP聽, PMID 24038734 (1):
Pxdn
